One subsystem of OptFlux repository model iTZ479, a genome-scale metabolic model of Thermotoga maritima MSB8: 7 reactions and 6 genes.

reaction | equation | compartment | EC | gene rule | PMID
N-acetylglucosamine-6-phosphate deacetylase (reversible) | N-Acetyl-D-glucosamine 6-phosphate + H2O ⇌ Acetate + D-Glucosamine 6-phosphate | cytoplasm | 3.5.1.25 | TM_0814 | -
glucosamine-6-phosphate deaminase reversible | D-Glucosamine 6-phosphate + H2O ⇌ D-Fructose 6-phosphate + Ammonium | cytoplasm | 3.5.99.6 | TM_0813 | -
glutamine-fructose-6-phosphate transaminase | D-Fructose 6-phosphate + L-Glutamine → D-Glucosamine 6-phosphate + L-Glutamate | cytoplasm | 2.6.1.16 | TM_0148 | -
phosphoglucosamine mutase | D-Glucosamine 6-phosphate → D-Glucosamine 1-phosphate | cytoplasm | - | TM_0184 | -
glucosamine-1-phosphate N-acetyltransferase | Acetyl-CoA + D-Glucosamine 1-phosphate → N-Acetyl-D-glucosamine 1-phosphate + CoA + H+ | cytoplasm | 2.3.1.157, 2.3.1.4 | TM_1629 | -
UDP-N-acetylglucosamine diphosphorylase | N-Acetyl-D-glucosamine 1-phosphate + H+ + UTP → Diphosphate + UDP-N-acetyl-D-glucosamine | cytoplasm | 2.7.7.23 | TM_1629 | -
beta-N-acetylhexosaminidase, cytosol | N,N'-diacetylchitobiose + H2O → 2 N-Acetyl-D-glucosamine | cytoplasm | 3.2.1.52 | TM_0809 | -

Genes: TM_0814, TM_0809, TM_1629, TM_0813, TM_0148, TM_0184

Subsystem: Aminosugar Metabolism